ADAM11 (ADAM metallopeptidase domain 11)
Signalling relations curated in SPIKE. Organism: Homo sapiens.

Interacts with: STC2 (IP) [PMID 16169070]